LacI - Enterobacteriales
Enterobacteriales, RegPrecise 3

Biological process: Lactose utilization
Effector: Allolactose
Regulator family: LacI
Regulator type: Transcription factor
Regulation mode: repressor
Genomes: Erwinia carotovora subsp. atroseptica SCRI1043 (2 genes); Klebsiella pneumoniae subsp. pneumoniae MGH 78578 (2 genes); Citrobacter koseri ATCC BAA-895 (1 genes); Enterobacter sp. 638 (1 genes); Escherichia coli str. K-12 substr. MG1655 (3 genes)
Most common sites: AATTGTGAGCGGATAACAATT, AAATGTGAGCGGATAACAATT, AATTGTGAGCGAATAACAAAC, AATTGTGAGCGCTTCGCAAAG

Regulated gene orthologs, most conserved first:
- lacZ (Beta-galactosidase (EC 3.2.1.23)): 5 of 5 genomes (ECA1490, KPN_pKPN3p05871, CKO_02825, Ent638_0928, b0344)
- lacY (Lactose permease, MFS family): 3 of 5 genomes (ECA1489, KPN_pKPN3p05870, b0343)
- lacA (Galactoside O-acetyltransferase (EC 2.3.1.18)): 1 of 5 genomes (b0342)
